Disease: Orthostatic intolerance
KEGG disease H01031
Also called: Postural tachycardia syndrome
Category: Cardiovascular disease

Orthostatic intolerance (OI) or postural tachycardia syndrome (POTS) is a disorder of the autonomic nervous system primarily affecting young females, and is characterized by lightheadedness, palpitations, fatigue, altered mentation, and syncope primarily occurring with upright posture and being relieved by lying down. Patients often have high plasma norepinephrine (NE) concentrations in relation to sympathetic outflow on standing. Abnormal norepinephrine transporter (NET) function is considered to contribute to the pathophysiology in some patients with OI. The impaired uptake of NE could be caused by a mutation in the SLC6A2 gene that encodes the NET.

[Genes]
  SLC6A2 (solute carrier family 6 member 2)

[Pathways]
  Neuroactive ligand signaling (hsa04082)
  Synaptic vesicle cycle (hsa04721)

[Networks]
  Neuroactive ligand signaling (nt06544)

[Classification]
  Human diseases in ICD-11 classification > 08 Diseases of the nervous system > Disorders of autonomic nervous system > 8D89  Disorders of orthostatic tolerance
  Pathway-based classification of diseases > Cellular process > nt06544  Neuroactive ligand signaling

[Cross-references]
  ICD-11: 8D89.2
  MeSH: D054971
  OMIM: 604715

[References]
  Shannon JR et al. Orthostatic intolerance and tachycardia associated with norepinephrine-transporter deficiency. N Engl J Med 342:541-9 (2000) doi:10.1056/NEJM200002243420803
  Tellioglu T and Robertson D. Genetic or acquired deficits in the norepinephrine transporter: current understanding of clinical implications. Expert Rev Mol Med 2001:1-10 (2001) doi:10.1017/S1462399401003878
  Robertson D et al. Familial orthostatic tachycardia due to norepinephrine transporter deficiency. Ann N Y Acad Sci 940:527-43 (2001) doi:10.1111/j.1749-6632.2001.tb03703.x
